Organism: Vibrio parahaemolyticus serotype O3:K6 (strain RIMD 2210633)

Sub-pathway: AMP from IMP
Step 1 of 2: Adenylosuccinate synthetase, gene purA (VP2812), UniProt P40607, EC 6.3.4.4
  IMP + L-aspartate + GTP = N(6)-(1,2-dicarboxyethyl)-AMP + GDP + phosphate + 2 H(+) [RHEA:15753]
  Cofactors: Mg(2+)
  Location: Cytoplasm
  Function: Plays an important role in the de novo pathway of purine nucleotide biosynthesis. Catalyzes the first committed step in the biosynthesis of AMP from IMP.
  Evidence for the pathway: by sequence model

Pathway: AMP biosynthesis via de novo pathway (purine metabolism) in Vibrio parahaemolyticus serotype O3:K6 (strain RIMD 2210633).
